Organism: Homo sapiens
Category: Metabolic

Proteins
Cytochrome P450 1A2 (CYP1A2, P05177); Cytochrome P450 3A4 (CYP3A4, P08684)

Compounds and other labels in the diagram
Liver; Midodrine; Pentazocine; Sildenafil

Summary
Metabolites of Template4MB10 are predicted with biotransformer.

References
PMID 35536252

Pathway: Template4MB10 Predicted Metabolism Pathway (PW176465)